iLF82_1304: Cofactor and Prosthetic Group Biosynthesis (part 1 of 2)
Organism: Escherichia coli LF82
228 reactions and 180 genes.

1. Acyl-carrier protein synthase, EC 2.7.8.7
   Apoprotein + Coenzyme A -> Acyl carrier protein + H+ + Adenosine 3',5'-bisphosphate  (cytosol)
   Genes: acpT [LF82_0023] or acpS [LF82_0022]
   MetaNetX MNXR95403

2. 4-amino-4-deoxychorismate synthase, EC 2.6.1.85
   Chorismate + L-Glutamine -> 4-amino-4-deoxychorismate + L-Glutamate  (cytosol)
   Genes: pabA [LF82_1586] and pabB [LF82_1587]
   Rhea 11672, 11675; KEGG R01716; MetaNetX MNXR95440

3. 4-aminobenzoate synthase, EC 4.1.3.38
   4-amino-4-deoxychorismate -> 4-Aminobenzoate + H+ + Pyruvate  (cytosol)
   Genes: pabC [LF82_1588]
   Rhea 16201, 16203; KEGG R05553; MetaNetX MNXR95436

4. Dihydropteroate synthase, EC 2.5.1.15
   4-Aminobenzoate + 6-hydroxymethyl-dihydropterin pyrophosphate -> Dihydropteroate + Diphosphate  (cytosol)
   Genes: folP [LF82_0728]
   Rhea 19950, 19949; KEGG R03067; MetaNetX MNXR140085

5. Dihydrofolate synthase, EC 6.3.2.12, 6.3.2.17
   ATP + Dihydropteroate + L-Glutamate -> ADP + 7,8-Dihydrofolate + H+ + Phosphate  (cytosol)
   Genes: folC [LF82_0723]
   Rhea 23585, 23587; KEGG R02237; MetaNetX MNXR140043

6. Dihydrofolate reductase, EC 1.5.1.3
   7,8-Dihydrofolate + H+ + Nicotinamide adenine dinucleotide phosphate - reduced <-> Nicotinamide adenine dinucleotide phosphate + 5,6,7,8-Tetrahydrofolate  (cytosol)
   Genes: folM [LF82_0727] or folA [LF82_0721]
   Rhea 15010, 15009; KEGG R00939; MetaNetX MNXR97401

7. 1-deoxy-D-xylulose 5-phosphate synthase, EC 2.2.1.7
   Glyceraldehyde 3-phosphate + H+ + Pyruvate -> CO2 + 1-deoxy-D-xylulose 5-phosphate  (cytosol)
   Genes: dxs [LF82_0536]
   Rhea 12605, 12607; KEGG R05636; MetaNetX MNXR97831

8. 1-deoxy-D-xylulose reductoisomerase, EC 1.1.1.267
   1-deoxy-D-xylulose 5-phosphate + H+ + Nicotinamide adenine dinucleotide phosphate - reduced -> 2-C-methyl-D-erythritol 4-phosphate + Nicotinamide adenine dinucleotide phosphate  (cytosol)
   Genes: dxr [LF82_0535]
   Rhea 13720, 13717; KEGG R05688; MetaNetX MNXR97830

9. 2-C-methyl-D-erythritol 4-phosphate cytidylyltransferase, EC 2.7.7.60
   2-C-methyl-D-erythritol 4-phosphate + CTP + H+ -> 4-(cytidine 5'-diphospho)-2-C-methyl-D-erythritol + Diphosphate  (cytosol)
   Genes: ispD [LF82_1127]
   Rhea 13430, 13429; KEGG R05633; MetaNetX MNXR96807

10. 4-(cytidine 5'-diphospho)-2-C-methyl-D-erythritol kinase, EC 2.7.1.148
   4-(cytidine 5'-diphospho)-2-C-methyl-D-erythritol + ATP -> 2-phospho-4-(cytidine 5'-diphospho)-2-C-methyl-D-erythritol + ADP + H+  (cytosol)
   Genes: ispE [LF82_1128]
   Rhea 18437, 18440; KEGG R05634; MetaNetX MNXR96558

11. 2-C-methyl-D-erythritol 2,4-cyclodiphosphate synthase, EC 4.6.1.12
   2-phospho-4-(cytidine 5'-diphospho)-2-C-methyl-D-erythritol -> 2-C-methyl-D-erythritol 2,4-cyclodiphosphate + CMP  (cytosol)
   Genes: ispF [LF82_1129]
   Rhea 23864, 23867; KEGG R05637; MetaNetX MNXR101424

12. 2C-methyl-D-erythritol 2,4 cyclodiphosphate dehydratase
   2-C-methyl-D-erythritol 2,4-cyclodiphosphate + 2 Flavodoxin reduced + H+ -> 2 Flavodoxin semi oxidized + 1-hydroxy-2-methyl-2-(E)-butenyl 4-diphosphate + H2O  (cytosol)
   Genes: (fldB [LF82_0677] and ispG [LF82_1130]) or (fldA [LF82_0676] and ispG [LF82_1130])
   MetaNetX MNXR101450

13. 1-hydroxy-2-methyl-2-(E)-butenyl 4-diphosphate reductase (dmpp), EC 1.17.1.2
   1-hydroxy-2-methyl-2-(E)-butenyl 4-diphosphate + H+ + Nicotinamide adenine dinucleotide - reduced -> Dimethylallyl diphosphate + H2O + Nicotinamide adenine dinucleotide  (cytosol)
   Genes: ispH [LF82_1131]
   MetaNetX MNXR97524

14. Dimethylallyltranstransferase, EC 2.5.1.1
   Dimethylallyl diphosphate + Isopentenyl diphosphate -> Geranyl diphosphate + Diphosphate  (cytosol)
   Genes: ispA [LF82_1125]
   Rhea 22410, 22409; KEGG R01658; MetaNetX MNXR97512

15. Geranyltranstransferase, EC 2.5.1.10
   Geranyl diphosphate + Isopentenyl diphosphate -> Farnesyl diphosphate + Diphosphate  (cytosol)
   Genes: ispA [LF82_1125]
   Rhea 19361, 19364; KEGG R02003; MetaNetX MNXR99634

16. Heme O synthase, EC 2.5.1.-
   Farnesyl diphosphate + H2O + Protoheme -> Heme O + Diphosphate  (cytosol)
   Genes: cyoE [LF82_0408]
   Rhea 28073, 28070; KEGG R07411; MetaNetX MNXR100596

17. Octaprenyl pyrophosphate synthase, EC 2.5.1.90
   Farnesyl diphosphate + 5 Isopentenyl diphosphate -> All-trans-Octaprenyl diphosphate + 5 Diphosphate  (cytosol)
   Genes: ispB [LF82_1126]
   Rhea 27801, 27799; KEGG R09248; MetaNetX MNXR102153

18. 1,4-dihydroxy-2-naphthoate octaprenyltransferase, EC 2.5.1.74
   1,4-Dihydroxy-2-naphthoate + H+ + All-trans-Octaprenyl diphosphate -> 2-Demethylmenaquinol 8 + CO2 + Diphosphate  (cytosol)
   Genes: menA [LF82_1310]
   Rhea 30101, 30100; MetaNetX MNXR97408

19. S-adenosylmethione:2-demthylmenaquinole methyltransferase (menaquinone 8), EC 2.1.1.163
   2-Demethylmenaquinol 8 + S-Adenosyl-L-methionine -> S-Adenosyl-L-homocysteine + H+ + Menaquinol 8  (cytosol)
   Genes: ubiE [LF82_2350]
   Rhea 30064, 30063; MetaNetX MNXR95819

20. Hydroxybenzoate octaprenyltransferase, EC 2.5.1.39
   4-Hydroxybenzoate + All-trans-Octaprenyl diphosphate -> 3-Octaprenyl-4-hydroxybenzoate + Diphosphate  (cytosol)
   Genes: ubiA [LF82_2346]
   Rhea 27783, 27785; KEGG R05615; MetaNetX MNXR100566

21. Octaprenyl-hydroxybenzoate decarboxylase, EC 4.1.1.98
   3-Octaprenyl-4-hydroxybenzoate + H+ -> 2-Octaprenylphenol + CO2  (cytosol)
   Genes: ubiD [LF82_2349] and ubiX [LF82_2354]
   Rhea 27778, 27780; KEGG R04986; MetaNetX MNXR102201

22. 2-Octaprenylphenol hydroxylase
   2-Octaprenylphenol + 0.5 O2 -> 2-Octaprenyl-6-hydroxyphenol  (cytosol)
   Genes: ubiB [LF82_2347]
   MetaNetX MNXR102203

23. 2-octaprenyl-6-hydroxyphenol methylase, EC 2.1.1.222
   2-Octaprenyl-6-hydroxyphenol + S-Adenosyl-L-methionine -> 2-Octaprenyl-6-methoxyphenol + S-Adenosyl-L-homocysteine + H+  (cytosol)
   Genes: ubiG [LF82_2352]
   Rhea 27772, 27773; KEGG R04988; MetaNetX MNXR102170

24. 2-octaprenyl-6-methoxyphenol hydroxylase
   2-Octaprenyl-6-methoxyphenol + 0.5 O2 -> 2-Octaprenyl-6-methoxy-1,4-benzoquinol  (cytosol)
   Genes: ubiH [LF82_2353]
   MetaNetX MNXR138671

25. 2-Octaprenyl-6-methoxy-benzoquinol methylase, EC 2.1.1.201
   2-Octaprenyl-6-methoxy-1,4-benzoquinol + S-Adenosyl-L-methionine -> 2-Octaprenyl-3-methyl-6-methoxy- 1,4-benzoquinol + S-Adenosyl-L-homocysteine + H+  (cytosol)
   Genes: ubiE [LF82_2350]
   Rhea 27774, 27777; MetaNetX MNXR115030

26. 2-Octaprenyl-3-methyl-6-methoxy-1,4-benzoquinol hydroxylase
   2-Octaprenyl-3-methyl-6-methoxy- 1,4-benzoquinol + 0.5 O2 -> 2-Octaprenyl-3-methyl-5-hydroxy-6-methoxy-1,4-benzoquinol  (cytosol)
   Genes: ubiF [LF82_2351]
   MetaNetX MNXR138669

27. 3-Dimethylubiquinonol 3-methyltransferase, EC 2.1.1.64
   2-Octaprenyl-3-methyl-5-hydroxy-6-methoxy-1,4-benzoquinol + S-Adenosyl-L-methionine -> S-Adenosyl-L-homocysteine + H+ + Ubiquinol-8  (cytosol)
   Genes: ubiG [LF82_2352]
   Rhea 28682, 28680; MetaNetX MNXR97527

28. 2-Octaprenyl-3-methyl-6-methoxy-1,4-benzoquinol hydroxylase (anaerobic)
   2-Octaprenyl-3-methyl-6-methoxy- 1,4-benzoquinol + 2 ATP + 3 H2O + Nicotinamide adenine dinucleotide -> 2-Octaprenyl-3-methyl-5-hydroxy-6-methoxy-1,4-benzoquinol + 2 ADP + 3 H+ + Nicotinamide adenine dinucleotide - reduced + 2 Phosphate  (cytosol)
   MetaNetX MNXR138670

29. 2-octaprenyl-6-methoxyphenol hydroxylase (anaerobic)
   2-Octaprenyl-6-methoxyphenol + 2 ATP + 3 H2O + Nicotinamide adenine dinucleotide -> 2-Octaprenyl-6-methoxy-1,4-benzoquinol + 2 ADP + 3 H+ + Nicotinamide adenine dinucleotide - reduced + 2 Phosphate  (cytosol)
   MetaNetX MNXR138672

30. 2-Octaprenylphenol hydroxylase (anaerobic)
   2-Octaprenylphenol + 2 ATP + 3 H2O + Nicotinamide adenine dinucleotide -> 2-Octaprenyl-6-hydroxyphenol + 2 ADP + 3 H+ + Nicotinamide adenine dinucleotide - reduced + 2 Phosphate  (cytosol)
   MetaNetX MNXR102204

31. Undecaprenyl diphosphate synthase, EC 2.5.1.31
   Farnesyl diphosphate + 8 Isopentenyl diphosphate -> 8 Diphosphate + Undecaprenyl diphosphate  (cytosol)
   Genes: ispU [LF82_1132]
   MetaNetX MNXR105043

32. Isopentenyl-diphosphate D-isomerase, EC 5.3.3.2
   Isopentenyl diphosphate <-> Dimethylallyl diphosphate  (cytosol)
   Genes: idi [LF82_1088]
   Rhea 23286, 23287; KEGG R01123; MetaNetX MNXR100796

33. 1-hydroxy-2-methyl-2-(E)-butenyl 4-diphosphate reductase (ipdp), EC 1.17.1.2
   1-hydroxy-2-methyl-2-(E)-butenyl 4-diphosphate + H+ + Nicotinamide adenine dinucleotide - reduced -> H2O + Isopentenyl diphosphate + Nicotinamide adenine dinucleotide  (cytosol)
   Genes: ispH [LF82_1131]
   MetaNetX MNXR100874

34. 2C-methyl-D-erythritol 2,4 cyclodiphosphate dehydratase
   2-C-methyl-D-erythritol 2,4-cyclodiphosphate + Nicotinamide adenine dinucleotide - reduced -> 1-hydroxy-2-methyl-2-(E)-butenyl 4-diphosphate + H2O + Nicotinamide adenine dinucleotide  (cytosol)
   Genes: ispG [LF82_1130]
   MetaNetX MNXR101448

35. Pyridoxine 5'-phosphate synthase
   1-deoxy-D-xylulose 5-phosphate + Nicotinamide adenine dinucleotide + O-Phospho-4-hydroxy-L-threonine -> CO2 + 2 H2O + H+ + Nicotinamide adenine dinucleotide - reduced + Pyridoxine 5'-phosphate + Phosphate  (cytosol)
   Genes: pdxA [LF82_1605] and pdxJ [LF82_1608]
   MetaNetX MNXR102439

36. Pyridoxine 5'-phosphate oxidase (anaerboic
   Nicotinamide adenine dinucleotide + Pyridoxine 5'-phosphate -> H+ + Nicotinamide adenine dinucleotide - reduced + Pyridoxal 5'-phosphate  (cytosol)
   MetaNetX MNXR102437

37. D-alanine transaminase
   D-Alanine + Pyridoxal 5'-phosphate -> Pyridoxamine 5'-phosphate + Pyruvate  (cytosol)
   Genes: glyA [LF82_0891] or ltae [LF82_1236]
   Rhea 28565, 28562; KEGG R01147; MetaNetX MNXR95697

38. Hypothetical enyme, EC 3.1.3.74
   H2O + Pyridoxamine 5'-phosphate -> Phosphate + Pyridoxamine  (cytosol)
   Rhea 25135, 25138; KEGG R02494; MetaNetX MNXR100763

39. Pyridoxamine kinase, EC 2.7.1.35
   ATP + Pyridoxamine -> ADP + H+ + Pyridoxamine 5'-phosphate  (cytosol)
   Genes: pdxK [LF82_1609]
   Rhea 25104, 25106; KEGG R02493; MetaNetX MNXR103357

40. Pyridoxamine 5'-phosphate oxidase, EC 1.4.3.5
   H2O + O2 + Pyridoxamine 5'-phosphate -> Hydrogen peroxide + Ammonium + Pyridoxal 5'-phosphate  (cytosol)
   Genes: pdxH [LF82_1607]
   Rhea 15818, 15819; KEGG R00277; MetaNetX MNXR103355

41. Alanine transaminase
   L-Alanine + Pyridoxal 5'-phosphate -> Pyridoxamine 5'-phosphate + Pyruvate  (cytosol)
   Genes: ltae [LF82_1236] or glyA [LF82_0891]
   Rhea 30025, 30026; MetaNetX MNXR95699

42. Pyridoxal 5-phosphate phosphatase, EC 3.1.3.74
   H2O + Pyridoxal 5'-phosphate -> Phosphate + Pyridoxal  (cytosol)
   Genes: cof [LF82_0340] or yigl [LF82_3393] or ybhA [LF82_2618]
   Rhea 20536, 20535; KEGG R00173; MetaNetX MNXR103368

43. Pyridoxal kinase, EC 2.7.1.35
   ATP + Pyridoxal -> ADP + H+ + Pyridoxal 5'-phosphate  (cytosol)
   Genes: pdxY [LF82_1610] or pdxK [LF82_1609]
   Rhea 10225, 10227; KEGG R00174; MetaNetX MNXR103361

44. Pyridoxine 5'-phosphate oxidase, EC 1.4.3.5
   O2 + Pyridoxine 5'-phosphate -> Hydrogen peroxide + Pyridoxal 5'-phosphate  (cytosol)
   Genes: pdxH [LF82_1607]
   Rhea 15151, 15149; KEGG R00278; MetaNetX MNXR102438

45. Pyridoxine 5-phosphate phosphatase, EC 3.1.3.74
   H2O + Pyridoxine 5'-phosphate -> Phosphate + Pyridoxine  (cytosol)
   Genes: ybhA [LF82_2618]
   Rhea 25114, 25113; KEGG R01911; MetaNetX MNXR102440

46. Pyridoxine kinase, EC 2.7.1.35
   ATP + Pyridoxine -> ADP + H+ + Pyridoxine 5'-phosphate  (cytosol)
   Genes: pdxK [LF82_1609]
   Rhea 25111, 25110; KEGG R01909; MetaNetX MNXR103362

47. Thiazole phosphate synthesis
   ATP + Dehydroglycine + 1-deoxy-D-xylulose 5-phosphate + H+ + IscS with bound sulfur + Nicotinamide adenine dinucleotide phosphate - reduced -> 4-Methyl-5-(2-phosphoethyl)-thiazole + AMP + CO2 + 2 H2O + IscS sulfur acceptor protein + Nicotinamide adenine dinucleotide phosphate + Diphosphate  (cytosol)
   Genes: iscS [LF82_1122] and thiF [LF82_2249] and thiH [LF82_2251] and thiI [LF82_2252] and thiS [LF82_2258]
   MetaNetX MNXR104861

48. Thiamine-phosphate diphosphorylase, EC 2.5.1.3
   2-Methyl-4-amino-5-hydroxymethylpyrimidine diphosphate + 4-Methyl-5-(2-phosphoethyl)-thiazole + H+ -> Diphosphate + Thiamin monophosphate  (cytosol)
   Genes: thiE [LF82_2248]
   Rhea 22328, 22329; KEGG R03223; MetaNetX MNXR104908

49. Thiamine-phosphate kinase, EC 2.7.4.16
   ATP + Thiamin monophosphate -> ADP + Thiamine diphosphate  (cytosol)
   Genes: thiL [LF82_2254]
   Rhea 15913, 15916; KEGG R00617; MetaNetX MNXR104907

50. Thiamin pyrophosphatase, EC 3.6.1.-, 3.6.1.15
   H2O + Thiamine diphosphate -> H+ + Phosphate + Thiamin monophosphate  (cytosol)
   Genes: nudJ [LF82_1536]
   Rhea 27998, 28000; KEGG R00615; MetaNetX MNXR104756

51. ThDP adenylyl transferase, EC 2.7.7
   ADP + H+ + Thiamine diphosphate -> Adenosine thiamine triphosphate + Phosphate  (cytosol)
   Rhea 35246, 35244; MetaNetX MNXR105006

52. ISC Cysteine desulfuration
   L-Cysteine + IscS sulfur acceptor protein -> L-Alanine + IscS with bound sulfur  (cytosol)
   Genes: iscS [LF82_1122]
   MetaNetX MNXR100790

53. 8-amino-7-oxononanoate synthase, EC 2.3.1.47
   L-Alanine + Pimeloyl-[acyl-carrier protein] -> 8-Amino-7-oxononanoate + Acyl carrier protein + CO2  (cytosol)
   Genes: bioF [LF82_0237]
   KEGG R10124; MetaNetX MNXR95855

54. Adenosylmethionine-8-amino-7-oxononanoate transaminase, EC 2.6.1.62
   8-Amino-7-oxononanoate + S-Adenosyl-L-methionine <-> S-Adenosyl-4-methylthio-2-oxobutanoate + 7,8-Diaminononanoate  (cytosol)
   Genes: bioA [LF82_0233]
   Rhea 16863, 16861; KEGG R03231; MetaNetX MNXR95806

55. Dethiobiotin synthase, EC 6.3.3.3
   ATP + CO2 + 7,8-Diaminononanoate -> ADP + Dethiobiotin + 3 H+ + Phosphate  (cytosol)
   Genes: bioD [LF82_0236]
   Rhea 15807, 15808; KEGG R03182; MetaNetX MNXR97180

56. Biotin synthase
   [2Fe-2S] iron-sulfur cluster + S-Adenosyl-L-methionine + Dethiobiotin -> [2Fe-1S] desulfurated iron-sulfur cluster + Biotin + 5'-Deoxyadenosine + H+ + L-Methionine  (cytosol)
   Genes: bioB [LF82_0234]
   MetaNetX MNXR96344

57. ISC [2Fe-2S] regeneration
   [2Fe-1S] desulfurated iron-sulfur cluster + IscS with bound sulfur + IscU scaffold protein -> 4 H+ + IscS sulfur acceptor protein + IscU with bound [2Fe-2S] cluster  (cytosol)
   Genes: iscS [LF82_1122] and iscU [LF82_1123]
   MetaNetX MNXR100766

58. ISC [2Fe-2S] Synthesis II
   Flavin adenine dinucleotide reduced + 2 Fe2+ + 2 IscS with bound sulfur + IscU with bound [2Fe-2S] cluster -> Flavin adenine dinucleotide oxidized + 6 H+ + 2 IscS sulfur acceptor protein + IscU with two bound [2Fe-2S] clusters  (cytosol)
   Genes: cyaY [LF82_0396] and iscS [LF82_1122] and iscU [LF82_1123]
   MetaNetX MNXR100768

59. ISC [4Fe-4S] Reduction
   Flavin adenine dinucleotide reduced + 2 H+ + IscU with two bound [2Fe-2S] clusters -> Flavin adenine dinucleotide oxidized + IscU with bound [4Fe-4S] cluster  (cytosol)
   Genes: iscU [LF82_1123]
   MetaNetX MNXR100770

60. ISC [4Fe-4S] Transfer
   4 H+ + IscU with bound [4Fe-4S] cluster -> [4Fe-4S] iron-sulfur cluster + IscU scaffold protein  (cytosol)
   Genes: iscA [LF82_1120] and iscU [LF82_1123]
   MetaNetX MNXR100771

61. Iron-sulfur cluster damage (peroxide, spontaneous)
   2 [4Fe-4S] iron-sulfur cluster + Hydrogen peroxide + 2 H+ -> 2 [3Fe-4S] damaged iron-sulfur cluster + 2 Iron (Fe3+) + 2 H2O  (cytosol)
   Genes: none (spontaneous)
   MetaNetX MNXR99585

62. Iron-sulfur cluster repair
   [3Fe-4S] damaged iron-sulfur cluster + Fe2+ -> [4Fe-4S] iron-sulfur cluster  (cytosol)
   Genes: ytfE [LF82_3704]
   MetaNetX MNXR99587

63. Iron-sulfur cluster damage (nitrous oxide, spontaneous)
   2 [4Fe-4S] iron-sulfur cluster + 2 H+ + 2 Nitric oxide -> 2 [3Fe-4S] damaged iron-sulfur cluster + 2 Iron (Fe3+) + H2O + Nitrous oxide  (cytosol)
   Genes: none (spontaneous)
   MetaNetX MNXR99586

64. Fe(III) reduction
   Flavin adenine dinucleotide reduced + 2 Iron (Fe3+) -> Flavin adenine dinucleotide oxidized + 2 Fe2+ + 2 H+  (cytosol)
   Genes: fre [LF82_0736]
   Rhea 30155, 30157; MetaNetX MNXR99524

65. Ferrochelatase, EC 4.99.1.1
   Fe2+ + Protoporphyrin -> 2 H+ + Protoheme  (cytosol)
   Genes: hemH [LF82_0982]
   Rhea 22585, 22586; KEGG R00310; MetaNetX MNXR99471

66. ISC [2Fe-2S] Synthesis
   Flavin adenine dinucleotide reduced + 2 Fe2+ + 2 IscS with bound sulfur + IscU scaffold protein -> Flavin adenine dinucleotide oxidized + 6 H+ + 2 IscS sulfur acceptor protein + IscU with bound [2Fe-2S] cluster  (cytosol)
   Genes: cyaY [LF82_0396] and iscS [LF82_1122] and iscU [LF82_1123]
   MetaNetX MNXR100767

67. ISC [2Fe-2S] Transfer
   4 H+ + IscU with bound [2Fe-2S] cluster -> [2Fe-2S] iron-sulfur cluster + IscU scaffold protein  (cytosol)
   Genes: iscA [LF82_1120] and iscU [LF82_1123]
   MetaNetX MNXR100769

68. SUF [2Fe-2S] Synthesis
   ATP + Flavin adenine dinucleotide reduced + 2 Fe2+ + H2O + SufBCD scaffold complex + 2 SufSE with bound sulfur -> ADP + Flavin adenine dinucleotide oxidized + 7 H+ + Phosphate + SufBCD with bound [2Fe-2S] cluster + 2 SufSE sulfur acceptor complex  (cytosol)
   Genes: cyaY [LF82_0396] and sufB [LF82_2200] and sufC [LF82_2201] and sufD [LF82_2202] and sufE [LF82_2203] and sufS [LF82_2205]
   MetaNetX MNXR104150

69. SUF [2Fe-2S] Synthesis II
   ATP + Flavin adenine dinucleotide reduced + 2 Fe2+ + H2O + SufBCD with bound [2Fe-2S] cluster + 2 SufSE with bound sulfur -> ADP + Flavin adenine dinucleotide oxidized + 7 H+ + Phosphate + SufBCD with two bound [2Fe-2S] clusters + 2 SufSE sulfur acceptor complex  (cytosol)
   Genes: cyaY [LF82_0396] and sufB [LF82_2200] and sufC [LF82_2201] and sufD [LF82_2202] and sufE [LF82_2203] and sufS [LF82_2205]
   MetaNetX MNXR104151

70. SUF [4Fe-4S] Reduction
   Flavin adenine dinucleotide reduced + 2 H+ + SufBCD with two bound [2Fe-2S] clusters -> Flavin adenine dinucleotide oxidized + SufBCD with bound [4Fe-4S] cluster  (cytosol)
   Genes: sufB [LF82_2200] and sufC [LF82_2201] and sufD [LF82_2202]
   MetaNetX MNXR104171

71. SUF [4Fe-4S] Transfer
   4 H+ + SufBCD with bound [4Fe-4S] cluster -> [4Fe-4S] iron-sulfur cluster + SufBCD scaffold complex  (cytosol)
   Genes: sufA [LF82_2199] and sufB [LF82_2200] and sufC [LF82_2201] and sufD [LF82_2202]
   MetaNetX MNXR104172

72. Lipoate synthase
   [4Fe-4S] iron-sulfur cluster + 2 S-Adenosyl-L-methionine + H+ + Nicotinamide adenine dinucleotide + Octanoate (protein bound) -> [2Fe-2S] iron-sulfur cluster + 2 5'-Deoxyadenosine + 2 Fe2+ + Lipoate (protein bound) + 2 L-Methionine + Nicotinamide adenine dinucleotide - reduced  (cytosol)
   Genes: lipA [LF82_1199]
   MetaNetX MNXR101090

73. 5'-deoxyadenosine nuclosidase
   5'-Deoxyadenosine + H2O -> 5'-deoxyribose + Adenine  (cytosol)
   Genes: mtn [LF82_1409]
   Rhea 29862, 29860; MetaNetX MNXR95069

74. Sirohydrochlorin ferrochelatase, EC 4.99.1.4
   Fe2+ + Sirohydrochlorin -> 3 H+ + Siroheme  (cytosol)
   Genes: cysG [LF82_0414]
   Rhea 24360, 24361; KEGG R02864; MetaNetX MNXR104375

75. SUF [2Fe-2S] regeneration
   [2Fe-1S] desulfurated iron-sulfur cluster + ATP + H2O + SufBCD scaffold complex + SufSE with bound sulfur -> ADP + 5 H+ + Phosphate + SufBCD with bound [2Fe-2S] cluster + SufSE sulfur acceptor complex  (cytosol)
   Genes: sufB [LF82_2200] and sufC [LF82_2201] and sufD [LF82_2202] and sufE [LF82_2203] and sufS [LF82_2205]
   MetaNetX MNXR104149

76. SUF [2Fe-2S] Transfer
   4 H+ + SufBCD with bound [2Fe-2S] cluster -> [2Fe-2S] iron-sulfur cluster + SufBCD scaffold complex  (cytosol)
   Genes: sufA [LF82_2199] and sufB [LF82_2200] and sufC [LF82_2201] and sufD [LF82_2202]
   MetaNetX MNXR104152

77. SUF Cysteine desulfuration
   L-Cysteine + SufSE sulfur acceptor complex -> L-Alanine + SufSE with bound sulfur  (cytosol)
   Genes: sufE [LF82_2203] and sufS [LF82_2205]
   MetaNetX MNXR104298

78. MoaD sulfuration (nadh, assumed)
   IscS with bound sulfur + MoaD Protein with bound AMP + Nicotinamide adenine dinucleotide - reduced -> AMP + IscS sulfur acceptor protein + MoaD Protein with thiocarboxylate + Nicotinamide adenine dinucleotide  (cytosol)
   Genes: iscS [LF82_1122] and moad [LF82_1368]
   MetaNetX MNXR101682

79. Molybdopterin synthase
   Cyclic pyranopterin monophosphate + Copper + 2 MoaD Protein with thiocarboxylate -> 5 H+ + 2 MoaD Protein with carboxylate + Molybdopterin  (cytosol)
   Genes: moad [LF82_1368] and moae [LF82_1369]
   MetaNetX MNXR143253

80. Molybdopterin synthase sulfurylase
   ATP + H+ + MoaD Protein with carboxylate -> MoaD Protein with bound AMP + Diphosphate  (cytosol)
   Genes: moeB [LF82_1378]
   MetaNetX MNXR101736

81. Molybdopterin adenylyltransferase, EC 2.7.7.75
   ATP + H+ + Molybdopterin -> Adenylated molybdopterin + Diphosphate  (cytosol)
   Genes: mog [LF82_1379]
   Rhea 31333, 31334; KEGG R09726; MetaNetX MNXR101730

82. Bis-molybdenum cofactor synthase
   Molybdenum cofactor + Adenylated molybdopterin -> AMP + Bis-molybdenum cofactor + Copper  (cytosol)
   Genes: moeA [LF82_1377]
   MetaNetX MNXR138144

83. Bis-molybdopterin guanine dinucleotide synthase (single GDP)
   Bis-molybdenum cofactor + GTP + H+ -> Bis-molybdopterin mono-guanine dinucleotide + Diphosphate  (cytosol)
   Genes: mobA [LF82_1370] or (mobA [LF82_1370] and mobB [LF82_1371])
   MetaNetX MNXR96315

84. Bis-molybdopterin guanine dinucleotide synthase
   Bis-molybdopterin mono-guanine dinucleotide + GTP + H+ -> Bis-molybdopterin guanine dinucleotide + Diphosphate  (cytosol)
   Genes: mobA [LF82_1370] or (mobA [LF82_1370] and mobB [LF82_1371])
   MetaNetX MNXR96316

85. Tungsten bispterin cofactor synthase
   Adenylated molybdopterin + Tungsten binding cofactor -> AMP + Tungsten bispterin cofactor + Copper  (cytosol)
   Genes: moeA [LF82_1377]
   MetaNetX MNXR138151

86. Tungsten bispterin guanine dinucleotide synthase (single GDP)
   Tungsten bispterin cofactor + GTP + H+ -> Tungsten bispterin cofactor mono-guanine dinucleotide + Diphosphate  (cytosol)
   Genes: mobA [LF82_1370] or (mobA [LF82_1370] and mobB [LF82_1371])
   MetaNetX MNXR96356

87. Tungsten bispterin guanine dinucleotide synthase
   Tungsten bispterin cofactor mono-guanine dinucleotide + GTP + H+ -> Tungsten bispterin cofactor guanine dinucleotide + Diphosphate  (cytosol)
   Genes: mobA [LF82_1370] or (mobA [LF82_1370] and mobB [LF82_1371])
   MetaNetX MNXR96357

88. Molybdenum cofactor synthase
   2 H+ + Molybdate + Adenylated molybdopterin -> AMP + Copper + H2O + Molybdenum cofactor  (cytosol)
   Genes: moeA [LF82_1377]
   MetaNetX MNXR138626

89. Molybdopterin cytidine dinucleotide synthase
   CTP + H+ + Molybdenum cofactor -> Molybdopterin cytosine dinucleotide + Diphosphate  (cytosol)
   Genes: ygfJ [LF82_3171]
   MetaNetX MNXR138625

90. Molybdopterin guanine dinucleotide synthase
   GTP + H+ + Molybdenum cofactor -> Molybdopterin guanine dinucleotide + Diphosphate  (cytosol)
   Genes: mobA [LF82_1370] or (mobA [LF82_1370] and mobB [LF82_1371])
   MetaNetX MNXR138629

91. Tungsten pterin cofactor synthase
   2 H+ + Adenylated molybdopterin + Tungstate -> AMP + Copper + H2O + Tungsten binding cofactor  (cytosol)
   Genes: moeA [LF82_1377]
   MetaNetX MNXR138920

92. Thiazole phosphate synthesis
   ATP + L-Cysteine + 1-deoxy-D-xylulose 5-phosphate + L-Tyrosine -> 4-Hydroxy-benzyl alcohol + 4-Methyl-5-(2-phosphoethyl)-thiazole + L-Alanine + AMP + CO2 + H2O + H+ + Diphosphate  (cytosol)
   Genes: iscS [LF82_1122] and thiF [LF82_2249] and (thiH [LF82_2251] and thiG [LF82_2250]) and thiI [LF82_2252] and thiS [LF82_2258]
   MetaNetX MNXR104858

93. Gamma-glutamylcysteine synthetase, EC 6.3.2.2
   ATP + L-Cysteine + L-Glutamate -> ADP + Gamma-L-Glutamyl-L-cysteine + H+ + Phosphate  (cytosol)
   Genes: gshA [LF82_0930]
   Rhea 13285, 13287; KEGG R00894; MetaNetX MNXR100074

94. Glutathione synthetase, EC 6.3.2.3
   ATP + Gamma-L-Glutamyl-L-cysteine + Glycine -> ADP + Reduced glutathione + H+ + Phosphate  (cytosol)
   Genes: gshB [LF82_0931]
   Rhea 13558, 13557; KEGG R00497; MetaNetX MNXR100450

95. Formaldehyde glutathione ligase (spontaneous), EC 4.4.1.22
   Formaldehyde + Reduced glutathione <-> Hydroxymethylglutathione  (cytosol)
   Genes: none (spontaneous)
   Rhea 22488, 22490; KEGG R06982; MetaNetX MNXR99239

96. Formaldehyde dehydrogenase, EC 1.1.1.284
   Hydroxymethylglutathione + Nicotinamide adenine dinucleotide <-> S-Formylglutathione + H+ + Nicotinamide adenine dinucleotide - reduced  (cytosol)
   Genes: frmA [LF82_0737]
   Rhea 19985, 19987; KEGG R06983; MetaNetX MNXR99237

97. S-Formylglutathione hydralase, EC 3.1.2.12
   S-Formylglutathione + H2O -> Formate + Reduced glutathione + H+  (cytosol)
   Genes: yeiG [LF82_3011] or frmB [LF82_0738]
   Rhea 14963, 14964; KEGG R00527; MetaNetX MNXR104357

98. Glutathione oxidoreductase, EC 1.8.1.7
   Oxidized glutathione + H+ + Nicotinamide adenine dinucleotide phosphate - reduced <-> 2 Reduced glutathione + Nicotinamide adenine dinucleotide phosphate  (cytosol)
   Genes: gor [LF82_0914]
   Rhea 11740, 11743; KEGG R00115; MetaNetX MNXR100098

99. Glutamyl-tRNA synthetase, EC 6.1.1.17, 6.1.1.24
   ATP + L-Glutamate + TRNA (Glu) -> AMP + L-Glutamyl-tRNA(Glu) + Diphosphate  (cytosol)
   Genes: gltX [LF82_0888]
   KEGG R05578; MetaNetX MNXR100295

100. Glutamyl-tRNA reductase, EC 1.2.1.70
   L-Glutamyl-tRNA(Glu) + H+ + Nicotinamide adenine dinucleotide phosphate - reduced -> L-Glutamate 1-semialdehyde + Nicotinamide adenine dinucleotide phosphate + TRNA (Glu)  (cytosol)
   Genes: hemA [LF82_0975]
   KEGG R04109; MetaNetX MNXR100294

101. Glutamate-1-semialdehyde aminotransferase, EC 5.4.3.8
   L-Glutamate 1-semialdehyde <-> 5-Amino-4-oxopentanoate  (cytosol)
   Genes: hemL [LF82_0983]
   Rhea 14265, 14267; KEGG R02272; MetaNetX MNXR99850

102. Porphobilinogen synthase, EC 4.2.1.24
   2 5-Amino-4-oxopentanoate -> 2 H2O + H+ + Porphobilinogen  (cytosol)
   Genes: hemB [LF82_0976]
   Rhea 24064, 24066; KEGG R00036; MetaNetX MNXR103095

103. Hydroxymethylbilane synthase, EC 2.5.1.61, 4.3.1.8
   H2O + 4 Porphobilinogen -> Hydroxymethylbilane + 4 Ammonium  (cytosol)
   Genes: hemC [LF82_0977]
   Rhea 13187, 13186; KEGG R00084; MetaNetX MNXR100658

104. Uroporphyrinogen-III synthase, EC 4.2.1.75
   Hydroxymethylbilane -> H2O + Uroporphyrinogen III  (cytosol)
   Genes: hemD [LF82_0978]
   Rhea 18966, 18968; KEGG R03165; MetaNetX MNXR105139

105. Uroporphyrinogen methyltransferase, EC 2.1.1.107
   2 S-Adenosyl-L-methionine + Uroporphyrinogen III -> 2 S-Adenosyl-L-homocysteine + Dihydrosirohydrochlorin + H+  (cytosol)
   Genes: hemX [LF82_0985] or cysG [LF82_0414]
   Rhea 32462, 32461; KEGG R03194; MetaNetX MNXR105137

106. Sirohydrochlorin dehydrogenase (NAD), EC 1.3.1.76
   Dihydrosirohydrochlorin + Nicotinamide adenine dinucleotide -> H+ + Nicotinamide adenine dinucleotide - reduced + Sirohydrochlorin  (cytosol)
   Genes: cysG [LF82_0414]
   Rhea 15613, 15614; KEGG R03947; MetaNetX MNXR104373

107. Sirohydrochlorin cobaltochelatase, EC 4.99.1.3
   Co2+ + Dihydrosirohydrochlorin -> Cobalt-precorrin-2 + 2 H+  (cytosol)
   Genes: cysG [LF82_0414]
   Rhea 26269, 26270; MetaNetX MNXR97796

108. Uroporphyrinogen decarboxylase (uroporphyrinogen III), EC 4.1.1.37
   4 H+ + Uroporphyrinogen III -> 4 CO2 + Coproporphyrinogen III  (cytosol)
   Genes: hemE [LF82_0979]
   Rhea 19868, 19865; KEGG R03197; MetaNetX MNXR105140

109. Coproporphyrinogen oxidase (O2 required), EC 1.3.3.3
   Coproporphyrinogen III + 2 H+ + O2 -> 2 CO2 + 2 H2O + Protoporphyrinogen IX  (cytosol)
   Genes: hemF [LF82_0980]
   Rhea 18257, 18258; KEGG R03220; MetaNetX MNXR96880

110. Protoporphyrinogen oxidase (aerobic), EC 1.3.3.4
   1.5 O2 + Protoporphyrinogen IX -> 3 H2O + Protoporphyrin  (cytosol)
   Genes: hemG [LF82_0981]
   MetaNetX MNXR103128

111. Protoporphyrinogen oxidase (anaerobic), EC 1.3.3.4
   3 Fumarate + Protoporphyrinogen IX -> Protoporphyrin + 3 Succinate  (cytosol)
   Genes: hemG [LF82_0981]
   MetaNetX MNXR103130

112. Oxygen Independent coproporphyrinogen-III oxidase, EC 1.3.98.3, 1.3.99.22
   2 S-Adenosyl-L-methionine + Coproporphyrinogen III -> 2 CO2 + 2 5'-Deoxyadenosine + 2 L-Methionine + Protoporphyrinogen IX  (cytosol)
   Genes: hemN [LF82_0984]
   Rhea 15425, 15427; KEGG R06895; MetaNetX MNXR96881